fructooligosaccharide transport system substrate-binding protein
KEGG ortholog K10120
Symbol: msmE

Functional classification:
- KEGG Orthology (KO) > Brite Hierarchies > Protein families: signaling and cellular processes > Transporters
- Transporters > ABC transporters, prokaryotic type > Saccharide, polyol, and lipid transporters > Fructooligosaccharide transporter

Cross-references:
- COG: COG1653
- TC: 3.A.1.1.20

References:
- Schneider E. ABC transporters catalyzing carbohydrate uptake. Res Microbiol 152:303-10 (2001) doi:10.1016/S0923-2508(01)01201-3
- Barrangou R et al. Functional and comparative genomic analyses of an operon involved in fructooligosaccharide utilization by Lactobacillus acidophilus. Proc Natl Acad Sci U S A 100:8957-62 (2003) doi:10.1073/pnas.1332765100
